A KEGG ortholog group

[Functional classification]
KEGG Orthology (KO) > Brite Hierarchies > Protein families: genetic information processing > Transcription factors
Transcription factors > Eukaryotic type > Basic helix-loop-helix/leucine zipper (bHLH-ZIP) > Cell cycle controlling factors, Myc

Name of this ortholog: brain expressed myelocytomatosis oncogene
KEGG ortholog K09111
Symbol: BMYC, MYCB

[Genes in model organisms]
Mus musculus (house mouse): Bmyc
Rattus norvegicus (rat): Bmyc
